MNXR206189: reaction in the MetaNetX namespace

Reaction: S-adenosyl-L-homocysteine + Dihydrosirohydrochlorin = S-adenosyl-L-methionine + precorrin-1
Mass and charge balanced.

The same reaction in each source database:
- VMH P1CM: S-Adenosyl-L-methionine + Precorrin 1 => S-Adenosyl-L-homocysteine + dihydrosirohydrochlorin
